A drug

## Properties
  Formula: C5571H8576N1490O1722S37
  Exact mass: 125085.8974
  Mol weight: 125163.12
  Type: Peptide Bispecific antibody
  Sequence: (Heavy chain) QVQLVQSGAE VKKPGASVKV SCKASGYTFT SYNMHWVRQA PGQGLEWMGA IYPGNGDTSY NQKFQGRVTI TADKSISTAY MELSSLRSED TAVYYCARST YYGGDWYFNV WGAGTLVTVS SASTKGPSVF PLAPSSKSTS GGTAALGCLV KDYFPEPVTV SWNSGALTSG VHTFPAVLQS SGLYSLSSVV TVPSSSLGTQ TYICNVNHKP SDTKVDKKVE PKSCDKTHTC PPCPAPPVAG PSVFLFPPKP KDTLMISRTP EVTCVVVDVK HEDPEVKFNW YVDGVEVHNA KTKPREEEYN STYRVVSVLT VLHQDWLNGK EYKCKVSNKA LPAPIEKTIS KAKGQPREPQ VYTLPPSREE MTKNQVSLTC DVSGFYPSDI AVEWESDGQP ENNYKTTPPV LDSDGSFFLY SKLTVDKSRW EQGDVFSCSV MHEALHNHYT QKSLSLSPGK (Light chain) QIVLTQSPSS LSASVGDRVT ITCRASSSVS YIHWFQQKPG KSPKPLIYAT SNLASGVPVR FSGSGSGTDY TLTISSLQPE DFATYYCQQW TSNPPTFGGG TKVEIKRTVA APSVFIFPPS DEQLKSGTAS VVCLLNNFYP REAKVQWKVD NALQSGNSQE SVTEQDSKDS TYSLSSTLTL SKADYEKHKV YACEVTHQGL SSPVTKSFNR GEC (heavy chain) EVQLVESGGG LVQPGGSLRL SCAASGFTFS TYAMNWVRQA PGKGLEWVGR IRSKYNNYAT YYADSVKGRF TISRDDSKNT LYLQMNSLRA EDTAVYYCVR HGNFGDSYVS WFAYWGQGTL VTVSSGKPGS GKPGSGKPGS GKPGSQAVVT QEPSLTVSPG GTVTLTCGSS TGAVTTSNYA NWVQQKPGKS PRGLIGGTNK RAPGVPARFS GSLLGGKAAL TISGAQPEDE ADYYCALWYS NHWVFGGGTK LTVLEPKSSD KTHTCPPCPA PPVAGPSVFL FPPKPKDTLM ISRTPEVTCV VVDVKHEDPE VKFNWYVDGV EVHNAKTKPR EEQYNSTYRV VSVLTVLHQD WLNGKEYKCK VSNKALPAPI EKTISKAKGQ PREPQVYTLP PSREQMTKNQ VKLTCLVKGF YPSDIAVEWE SNGQPENNYK TTPPVLDSDG SFFLYSKLTV DKSRWQQGNV FSCSVMHEAL HNHYTQKSLS LSPGK (Disulfide bridge: H22-H96, H148-H204, H224-L213, H230-h265, H233-h268, H264-H324, H370-H428, L23-L87, L133-L193, h22-h98, h167-h235, h299-h359, h405-h463)

## Efficacy
  Antineoplastic, Immunomodulator, Anti-CD20 antibody, Anti-CD3 antibody

## Targets
  CD20
  CD3E

## Pathways of the targets
  Hematopoietic cell lineage (hsa04640)

The drug described above: Plamotamab (USAN/INN)
KEGG drug D11686

## Classification
  Target-based classification of drugs > Cell surface molecules and ligands > Other cell surface molecules > CD molecules > CD3E
  Target-based classification of drugs > Cell surface molecules and ligands > Other cell surface molecules > CD molecules > CD20

## Cross-references
  CAS: 2138442-31-4
  PubChem: 405226552
